(Gal)3 (L3,6-Anhydro-Gal)1 (LGal)2 (S)2
KEGG glycan G05883

Properties:
  Mass: 1133
  Composition: (Gal)3 (L3,6-Anhydro-Gal)1 (LGal)2 (S)2

Cross-references:
  CCSD
  GlyTouCan: G05583RF
  JCGGDB: JCGG-STR012001
